Pathway figure: Neutrophils, NETs, and anesthesia
Paper: The Role of Neutrophil Extracellular Traps in Hepatocellular Carcinoma. What Are the Implications of Anesthetic Techniques? A Narrative Review. Sergiu Sargarovschi, et al. Int J Mol Sci. 2026 Jan;27(1). PMC12785730, F1
Automatic matches of the figure's words to Homo sapiens gene names (unchecked): HMGB1, TLR4, FPR1

Caption: Neutrophils, NETs, and anesthesia. Propofol exerts inhibitory effects. It blocks formyl peptide receptor-1 (FPR1) on the neutrophil surface and inhibits the ERK/MAPK pathway, leading to reduced downstream MPO-derived HOCl production [107,111]. Sevoflurane attenuates neutrophil activation by blocking chemokine receptor 2 (CXCR2) (IL-8 receptor) and reducing β2-integrin (CD11b) expression, resulting in less neutrophil adhesion/recruitment and a smaller oxidative burst (lower ROS output) [96]. Lidocaine, administered intravenously, decreases ROS generation, PAD4 activation, and histone H3 citrullination [115]. Dexmedetomidine inhibits TLR2/NF-κB/NLRP3 pathway activation and the subsequent production of ROS [119]. Ketamine reduces ROS levels in a nonspecific and not yet fully understood manner [98]. It also decreases IL-8 expression, thereby contributing to both the direct and indirect inhibition of PAD activity [98,127]. Created in BioRender. S.S. (2025) https://BioRender.com/3ip8gq5
